ATP8 (SGD:S000007267)
Organism: Saccharomyces cerevisiae S288C
Type: Gene Ontology causal activity model

Annotated activities:
- ATP8 acts in proton motive force-driven ATP synthesis [direct assay: PMID 20691145]
Other statements:
- ATP8 (contributes to proton-transporting ATP synthase activity, rotational mechanism) [mutant phenotype: PMID 8662204]
- ATP8 (located in mitochondrion) [high throughput direct assay: PMID 16823961]
- ATP8 (part of proton-transporting ATP synthase complex) [mutant phenotype: PMID 8662204]